Phosphatidylcholine biosynthesis in Zea mays (Maize)

Class: Phospholipid metabolism

Sub-pathway: phosphocholine from phosphoethanolamine
Step 1 of 1: Phosphoethanolamine N-methyltransferase 1, gene PEAMT1, UniProt A0A1D6NER6, EC 2.1.1.103
  phosphoethanolamine + S-adenosyl-L-methionine => N-methylethanolamine phosphate + S-adenosyl-L-homocysteine + H(+) [RHEA:20365]
  N-methylethanolamine phosphate + S-adenosyl-L-methionine => N,N-dimethylethanolamine phosphate + S-adenosyl-L-homocysteine + H(+) [RHEA:25321]
  N,N-dimethylethanolamine phosphate + S-adenosyl-L-methionine => phosphocholine + S-adenosyl-L-homocysteine + H(+) [RHEA:25325]
  Evidence for the pathway: curator inference
